# albicidin biosynthesis, nonribosomal peptide synthetase AlbIX
KEGG ortholog K28570
Symbol: albIX

Functional classification
  KEGG Orthology (KO) > Brite Hierarchies > Protein families: metabolism > Polyketide biosynthesis proteins
  Polyketide biosynthesis proteins > Polyketide synthase (PKS) > Modular type I PKS > trans-AT PKS > Albicidin synthase, hybrid PKS-NRPS

Cross-references
  COG: COG1020

References
  Royer M et al. Albicidin pathotoxin produced by Xanthomonas albilineans is encoded by three large PKS and NRPS genes present in a gene cluster also containing several  putative modifying, regulatory, and resistance genes. Mol Plant Microbe Interact 17:414-27 (2004) doi:10.1094/MPMI.2004.17.4.414
